# Berefrine (USAN/INN)
KEGG drug D03097

[Properties]
* Formula: C14H21NO2
* Exact mass: 235.1572
* Mol weight: 235.32

[Efficacy]
* Mydriatic

[Cross-references]
* CAS: 105567-83-7
* PubChem: 17397252
* LigandBox: D03097
* NIKKAJI: J555.150A
